Organism: Psychromonas ingrahamii (strain DSM 17664 / CCUG 51855 / 37)

Sub-pathway: L-isoleucine from 2-oxobutanoate
Step 3 of 4: Dihydroxy-acid dehydratase, gene ilvD (Ping_0346), UniProt A1SRU7, EC 4.2.1.9
  (2R)-2,3-dihydroxy-3-methylbutanoate => 3-methyl-2-oxobutanoate + H2O [RHEA:24809]
  (2R,3R)-2,3-dihydroxy-3-methylpentanoate => (S)-3-methyl-2-oxopentanoate + H2O [RHEA:27694]
  Cofactors: [2Fe-2S] cluster, Mg(2+)
  Function: Functions in the biosynthesis of branched-chain amino acids. Catalyzes the dehydration of (2R,3R)-2,3-dihydroxy-3-methylpentanoate (2,3-dihydroxy-3-methylvalerate) into 2-oxo-3-methylpentanoate (2-oxo-3-methylvalerate) and of (2R)-2,3-dihydroxy-3-methylbutanoate (2,3-dihydroxyisovalerate) into 2-oxo-3-methylbutanoate (2-oxoisovalerate), the penultimate precursor to L-isoleucine and L-valine, respectively.
  Evidence for the pathway: by sequence model

Pathway: L-isoleucine biosynthesis (amino-acid biosynthesis) in Psychromonas ingrahamii (strain DSM 17664 / CCUG 51855 / 37).
